Text mining of the figure suggests these Homo sapiens genes: CD4, TRAF6, NLRC3, NLRP3, MTOR, NLRC5, STAT3, JAK2, VEGFA

Caption: Signaling pathways of NLRC3, NLRC5. In mammals, NLC3 inhibit TLR signaling via TRAF6, type I/II/III IFN response and immune pathways viz. STING, NF-kB, ERK, P13K/AKT/mTOR, TCR. It also competes with ASC to bind with pro-caspase-1 and interferes with the assembly of NLRP3 inflammasome. In addition to generally inducing MHC class I genes, NLRC5 inhibit RIG-1, MDA5 and type I IFN as well modulate immune pathways such as NF-kB, JAK2/STAT3, AKT/VEGF-A, PI3/AKT and IFN-1 pathway. In teleosts, NLRC3/C3L modulate cytokine expression while (possibly) interacting with RIPK (denoted by red/dotted lines). NLRC3L is reported to inhibit NOD1-mediated downstream signaling pathways (denoted by red line). NLRC3 is also reported to interact with ASC, however the downstream signaling remains elusive. (STING- stimulator of interferon genes, NF-kB- nuclear factor kappa-light-chain-enhancer of activated B cells, ERK- extracellular signal- regulated kinase, P13K- phosphatidylinositol-3-kinase, AKT- Protein kinase B, mTOR- mammalian target of rapamycin, TCR- T cell receptor, ASC- apoptosis-associated speck-like protein containing a CARD, IFN- interferon, MDA5- melanoma differentiation-associated protein 5, RIG-1- retinoid acid -inducible gene I, JAK/STAT- janus kinase/signal transducers and activators of transcription, VEGF-A- Vascular endothelial growth factor A, MHC- major histocompatibility complex, RIPK- receptor interacting protein kinase).
Paper: Teleost NOD-like receptors and their downstream signaling pathways: A brief review. Bhawna Chuphal, et al. Fish Shellfish Immunol Rep. 2022 Dec;3:100056. PMC9680067, F4
Pathway figure: Teleost NOD-like receptors and their downstream signaling pathways: A brief review
